Enzyme: protein-glutamine glutaminase
EC 3.5.1.44
Class: Hydrolases > Acting on carbon-nitrogen bonds, other than peptide bonds > In linear amides
Systematic name: protein-L-glutamine amidohydrolase
Also called: peptidoglutaminase II; glutaminyl-peptide glutaminase; destabilase; peptidylglutaminase II

## Reaction
  protein L-glutamine + H2O = protein L-glutamate + NH3

## Reactions in KEGG
  Amide + H2O <=> Carboxylate + Ammonia (R06134)
  Protein glutamine + H2O <=> Protein glutamate + Ammonia (R02622)

## Substrates
  protein L-glutamine; H2O

## Products
  protein L-glutamate; NH3

## Comment
  Specific for the hydrolysis of the gamma-amide of glutamine substituted at the carboxyl position or both the alpha-amino and carboxyl positions, e.g., L-glutaminylglycine and L-phenylalanyl-L-glutaminylglycine.

## Orthologs
  two-component system, chemotaxis family, protein-glutamate methylesterase/glutaminase (cheB, K03412): E. coli cheB
  chemotaxis protein CheD (cheD, K03411)
  Herpesviridae inner tegument protein (UL37, K26021)

## History
  EC 3.5.1.44 created 1976, modified 1983

## References
  Kikuchi M et al. Peptidoglutaminase. Enzymes for selective deamidation of gamma-amide of peptide-bound glutamine. Biochemistry 10:1222-9 (1971) PMID:4928623
